Organism: Enterobacteriales
Source: RegPrecise 3
Regulator type: Transcription factor
Regulation mode: repressor
Genomes: Salmonella typhimurium LT2 (6 genes); Erwinia carotovora subsp. atroseptica SCRI1043 (6 genes); Photorhabdus luminescens subsp. laumondii TTO1 (6 genes); Klebsiella pneumoniae subsp. pneumoniae MGH 78578 (6 genes); Citrobacter koseri ATCC BAA-895 (6 genes); Serratia proteamaculans 568 (6 genes); Enterobacter sp. 638 (6 genes); Edwardsiella tarda EIB202 (6 genes); Escherichia coli str. K-12 substr. MG1655 (6 genes); Proteus mirabilis HI4320 (6 genes); Erwinia amylovora ATCC 49946 (6 genes)
Most common sites: CCAGCGAAACGTTTCGCTAG, CTAGCGAAACGTTTCGACGG, TTAGCGAAACGTTTCGATGG, TTAGCGAAACGTTTCGCTGG, TTATCGAAACGTTTCGATAG, ATAGCGAAACGTTTCGCTAA

Regulated gene orthologs, most conserved first:
- rbsD (D-ribose pyranase (D-ribose mutarotase) (EC 5.5.1.n1)): 11 of 11 genomes (STM3881, ECA0010, plu0055, KPN_04153, CKO_00088, Spro_4901, Ent638_4116, ETAE_3516, b3748, PMI0093, EAM_0015)
- rbsA (Ribose ABC transport system, ATP-binding protein RbsA (TC 3.A.1.2.1)): 11 of 11 genomes (STM3882, ECA0011, plu0056, KPN_04154, CKO_00089, Spro_4900, Ent638_4115, ETAE_3515, b3749, PMI0092, EAM_0016)
- rbsC (Ribose ABC transport system, permease protein RbsC (TC 3.A.1.2.1)): 11 of 11 genomes (STM3883, ECA0012, plu0057, KPN_04155, CKO_00090, Spro_4899, Ent638_4114, ETAE_3514, b3750, PMI0091, EAM_0017)
- rbsB (Ribose ABC transport system, periplasmic ribose-binding protein RbsB (TC 3.A.1.2.1)): 11 of 11 genomes (STM3884, ECA0013, plu0058, KPN_04156, CKO_00091, Spro_4898, Ent638_4113, ETAE_3513, b3751, PMI0090, EAM_0018)
- rbsK (Ribokinase (EC 2.7.1.15)): 11 of 11 genomes (STM3885, ECA0014, plu0059, KPN_04157, CKO_00092, Spro_4897, Ent638_4112, ETAE_3512, b3752, PMI0089, EAM_0019)
- rbsR (Transcriptional repressor of ribose utilization, LacI family): 11 of 11 genomes (STM3886, ECA0015, plu0060, KPN_04158, CKO_00093, Spro_4896, Ent638_4111, ETAE_3511, b3753, PMI0088, EAM_0020)

Regulog: RbsR - Enterobacteriales
Biological process: Ribose utilization
Effector: Ribose
Regulator family: LacI
